Influences of Fermentation Temperature on Volatile and Non-Volatile Compound Formation in Dark Tea: Mechanistic Insights Using Aspergillus niger as a Model Organism
Influences of Fermentation Temperature on Volatile and Non-Volatile Compound Formation in Dark Tea: Mechanistic Insights Using Aspergillus niger as a Model Organism. Rida Niaz, et al. Foods. 2026 Feb;15(3). PMC12896519, F3

The formation pathway of key volatiles
